Pathway: ubiquinone biosynthesis
Organism: Burkholderia orbicola (strain MC0-3)

Class: Cofactor biosynthesis

Member: 3-demethoxyubiquinol 3-hydroxylase, gene coq7 (Bcenmc03_0520), UniProt B1JUW2, EC 1.14.99.60
  a 5-methoxy-2-methyl-3-(all-trans-polyprenyl)benzene-1,4-diol + AH2 + O2 = a 3-demethylubiquinol + A + H2O [RHEA:50908]
  Cofactors: Fe cation
  Location: Cell membrane; Peripheral membrane protein
  Evidence for the pathway: by sequence model
Member: 4-hydroxybenzoate octaprenyltransferase, gene ubiA (Bcenmc03_0697), UniProt B1JVZ5, EC 2.5.1.39
  all-trans-octaprenyl diphosphate + 4-hydroxybenzoate = 4-hydroxy-3-(all-trans-octaprenyl)benzoate + diphosphate [RHEA:27782]
  Cofactors: Mg(2+)
  Location: Cell inner membrane; Multi-pass membrane protein
  Evidence for the pathway: by sequence model
Member: Ubiquinone/menaquinone biosynthesis C-methyltransferase UbiE, gene ubiE (Bcenmc03_2759), UniProt B1JYJ6, EC 2.1.1.163, 2.1.1.201
  a 2-demethylmenaquinol + S-adenosyl-L-methionine = a menaquinol + S-adenosyl-L-homocysteine + H(+) [RHEA:42640]
  a 2-methoxy-6-(all-trans-polyprenyl)benzene-1,4-diol + S-adenosyl-L-methionine = a 5-methoxy-2-methyl-3-(all-trans-polyprenyl)benzene-1,4-diol + S-adenosyl-L-homocysteine + H(+) [RHEA:28286]
  Function: Methyltransferase required for the conversion of demethylmenaquinol (DMKH2) to menaquinol (MKH2) and the conversion of 2-polyprenyl-6-methoxy-1,4-benzoquinol (DDMQH2) to 2-polyprenyl-3-methyl-6-methoxy-1,4-benzoquinol (DMQH2).
  Evidence for the pathway: by sequence model
Member: Ubiquinone biosynthesis O-methyltransferase, gene ubiG (Bcenmc03_0997), UniProt B1JXR2, EC 2.1.1.222, 2.1.1.64
  a 3-demethylubiquinol + S-adenosyl-L-methionine = a ubiquinol + S-adenosyl-L-homocysteine + H(+) [RHEA:44380]
  a 3-(all-trans-polyprenyl)benzene-1,2-diol + S-adenosyl-L-methionine = a 2-methoxy-6-(all-trans-polyprenyl)phenol + S-adenosyl-L-homocysteine + H(+) [RHEA:31411]
  Function: O-methyltransferase that catalyzes the 2 O-methylation steps in the ubiquinone biosynthetic pathway.
  Evidence for the pathway: by sequence model
